Outline of transforming growth factorB (TGFB) signaling
TGF-β-activated kinase-1: New insights into the mechanism of TGF-β signaling and kidney disease. Sung Il Kim, et al. Kidney Res Clin Pract. 2012 Jun;31(2):94-105. PMC4715161, Figure 1

Outline of transforming growth factor-β (TGF-β) signaling. Initiation of the TGF-β signaling cascade occurs upon ligand binding to TGF-β receptor type II (TβRII) and subsequent TβRI–TβRII heterotetrameric complex formation. TβRII is a constitutively active receptor kinase and phosphorylates Ser/Thr residues in the cytoplasmic GS domain of TβRI, which turns on the kinase activity of TβRI. Activation of TβRI transmits its signal to the various intracellular Smad-dependent and Smad-independent signaling pathways. The canonical Smad pathway involves activation of Smad2/3 through recruitment and phosphorylation by activated TβRI, and requires kinase activity of TβRI. The recruitment of Smad2/3 to the receptor complex is mediated by auxiliary proteins, such as SARA. Smad2/3 is subsequently released from the receptor complex to interact with Smad4 to transmit TGF-β1 signals. TGF-β1 also activates various Smad-independent signaling pathways, including TAK1, Ras, PI3K/AKT, RhoA, and PP2A, which in turn triggers the activation of various downstream signaling cascades. See text for other abbreviations.

Candidate Homo sapiens genes, from OCR of the figure and alias matching: PIK3R3, SMAD2, SMAD3, ACTC1, RPS6KB1, PIK3CA, SMAD4, PIK3CG, PIK3R6, PIK3CD, SMAD5, SMAD1, MAPK12, ACTA1, PIK3CB, ACTB, HRAS, KRAS, ACTA2, ACTG2, MAPK1, MAPK3, ACTG1, SMAD7, TGFB1, MAP2K2, MAP2K1, MAP2K6, SMAD6, SMAD9, NR2C2, TGFBR1, MAPK9, MAPK8, MAPK10, MAPK13, MAPK14, AKT1, AKT3, RPS6KB2, AKT2, MAP2K3, NRAS, RHOA, PIK3R5, PIK3R4, MAP2K7, NFKB1, MYBBP1A, MAP2K4, MAPK11, TGFB2, TGFBR2, TGFB3
